Organism: Xylella fastidiosa 9a5c
Source: RegPrecise 3
Regulator type: RNA regulatory element
Size: 1 genes in 1 operons
Method: comparative genomics reconstruction; positions are relative to the first gene's start codon

Regulated operons:
- thiC. Element: CTTTGAAGCGGGGGT... at -170 (score 54.1). Genes: thiC (XF1888): Thiamin biosynthesis protein ThiC.

Regulon: TPP regulon
Biological process: Thiamine biosynthesis
Effector: Thiamine pyrophosphate
Regulator family: RF00059
Regulog: TPP - Xanthomonadales
